Protein complexes predicted from mass spectrometry experiments, hu.MAP 3.0, confidence level 6 of 6 (1 is the highest)
Organism: Homo sapiens

Complex 13764.1: ZNF749, ZNF623, GPR161, SCN11A
Complex 13765.1: CDH16, FANCC, FANCB, FANCL
Complex 13766.1: SMNDC1, BCORL1
Complex 13767.1: PAPLN, RET, THOP1, SEMA3A
Complex 13768.1: OR5C1, FAM81A, OR52B2
Complex 13769.1: ZBTB38, LRR1
Complex 13770.1: PDGFB, FREM2
Complex 13771.1: NEMP2, PLPP1, INSIG1, TSPAN12, CHRNA4, LMBR1L, GPR137, FICD, TMEM117, GPR27, UTS2R
Complex 13772.1: KIF21B, PTP4A2, UNC50, PTP4A1
Complex 13773.1: NAPRT, OPTN, ZMYM5
Complex 13774.1: PFAS, TCAP, TUSC2, DNAJB5, TOMM70, HSPA4L, BAG2, BAG3, P0DMV9, HSPA6, DNAJB1, STIP1, HSPA1L, HSPA4, HSPA2, SLC12A3, MLF2, C3orf38, ABHD15, PNPLA5, VPS13B, CCDC117, LRRC56, NOXO1, CYP2W1, METTL21A, HSPH1, DNAJC7, HSPBP1, DNAJB4, BAG5, STUB1, SPEF1
Complex 13775.1: POU3F1, SELENOM, ASPN, NENF
Complex 13776.1: EIF4A1, EIF4A2, PDCD4
Complex 13777.1: CHRNB3, GAMT, ANKRD16
Complex 13778.1: GALNT7, SCAMP4
Complex 13779.1: PLA2G1B, ZNF763, ZNF69, CARHSP1
Complex 13780.1: FRA10AC1, ESS2
Complex 13781.1: NPEPPS, LRRC8B, LRRC8D, LRRC8C
Complex 13782.1: RIOK3, IQCF2, SLC2A13
Complex 13783.1: PEX11B, USF3, TSNARE1
Complex 13784.1: UBE2A, UBE2B, RAD18
Complex 13785.1: REG3A, WFDC2, WDR81, REG3G
Complex 13786.1: C1orf226, AP3B1, NOS1AP, PIP4K2A, PIP4K2B, GRM3, CHD9, PPRC1, PIP4K2C
Complex 13787.1: CEP57, DDX11, FTSJ1
Complex 13788.1: PPP1R15A, EN2, NDOR1
Complex 13789.1: VDR, ITPKC
Complex 13790.1: GLIPR1, LZTR1, RIT1, RIT2, CKLF, SH3BGRL2
Complex 13791.1: KLRC3, TAS1R2, LRRC3, TLR9, ADAM21
Complex 13792.1: UBA52, NEXN, Q7Z4U5
Complex 13793.1: CAVIN2, GARIN5A, CPNE4, EBF3, DMRT1
Complex 13794.1: PLCG1, MAPRE2, MAPRE1, RNF175, GAS2L2, ZDHHC1, GAS2L1, MAPRE3, GNE
Complex 13795.1: ILDR2, SLITRK6, RAD54L2, PCDHGC4
Complex 13796.1: PTBP3, PIP5KL1, PTBP2
Complex 13797.1: ACADS, PDHA2, PATE1, SEC22C
Complex 13798.1: ACP5, TENT5B, COA7, BKGD
Complex 13799.1: PGLS, ASNS, SPR, MYLK4, ADPRS
Complex 13800.1: HPN, SULF1, TM7SF3
Complex 13801.1: ERI3, DEFB110, CAMKMT, SPX
Complex 13802.1: SLC35C1, MLST8, CLMP
Complex 13803.1: GRID2IP, PPP1R37, TOX4, MIX23, WDR82
